MNXR123319: reaction in the MetaNetX namespace

Reaction: diphosphate (MNXM11) + an adenosine-5'-diphospho-5'-[DNA] (MNXM163254) = a 5'-phospho-[DNA] (MNXM14929) + H(+) (MNXM1) + ATP (MNXM3)
Mass and charge balanced.
Compounds:
- diphosphate (MNXM11; chebi:33019), HO7P2, charge -3, SMILES [H]OP(=O)([O-])OP(=O)([O-])[O-]
- an adenosine-5'-diphospho-5'-[DNA] (MNXM163254; metacycM:A-5-prime-PP-5-prime-DNA), C15H19N5O15P3*2, charge -3, SMILES [*]OP(=O)([O-])O[C@H]1C[C@H]([*])O[C@@H]1COP(=O)([O-])OP(=O)([O-])OC[C@H]1O[C@@H](N2C=NC3=C(N)N=CN=C32)[C@H](O)[C@@H]1O
- a 5'-phospho-[DNA] (MNXM14929; metacycM:5-Phospho-DNA), C5H7O9P2*2, charge -3, SMILES [*]OP(=O)([O-])O[C@H]1C[C@H]([*])O[C@@H]1COP(=O)([O-])[O-]
- H(+) (MNXM1; mnx:PROTON), H, charge 1, SMILES [H+]
- ATP (MNXM3; chebi:30616), C10H12N5O13P3, charge -4, SMILES NC1=NC=NC2=C1N=CN2[C@@H]1O[C@H](COP(=O)([O-])OP(=O)([O-])OP(=O)([O-])[O-])[C@@H](O)[C@H]1O
EC numbers: 2.7.7

The same reaction in each source database:
- MetaCyc RXN0-6556: a 5'-phospho-[DNA] + ATP + H+ => an adenosine-5'-diphospho-5'-[DNA] + diphosphate
